Relations of Homo sapiens NLRC3 in Comparative Toxicogenomics Database, through Pathway Commons

NLRC3 is affected by Aflatoxin B2 alpha [PMID 30157460]; Arsenic [PMID 25304211]; Licochalcone B [PMID 33647349]; aristolochic acid A [PMID 33212167]; benzo[a]pyrene [PMID 27901495, 30157460, 32234424]; bis(2-ethylhexyl) phthalate [PMID 31163220]; ethyl methanesulfonate [PMID 23649840]; formaldehyde [PMID 23649840]; methyl methanesulfonate [PMID 23649840]; silicon dioxide [PMID 23806026]; valproic acid [PMID 29154799].